Pathway figure: Outside-in integrin signalling regulates haematopoietic stem cell function via Periostin-Itgav axis
Paper: Outside-in integrin signalling regulates haematopoietic stem cell function via Periostin-Itgav axis. Satish Khurana, et al. Nat Commun. 2016;7:13500. PMC5146274, F8
Automatic matches of the figure's words to Homo sapiens gene names (unchecked): POSTN, ITGB3, ITGAV

Caption: Postn binding to its receptor Itgavb3 leads to dephosphorylation of FAK inhibiting PI3K/Akt pathways that regulates the expression and activity of p27Kip1. This pathway maintains the HSCs in quiescent state.
